Curated chemical-gene interactions, Comparative Toxicogenomics Database
Organism: organism not stated

Interactions in context:
- the compound binds to and results in increased activity of AHR protein (PMID 24013123)

Compound: benzo(b)fluoranthene (MeSH C006703)
